Leukotriene A-4 hydrolase (gene LTA4H, UniProt Q3SZH7, BMDBP00610)

Organism: Bos taurus
Type: enzyme
EC: 3.3.2.6, 3.4.11.4
General function: Amino acid transport and metabolism
Specific function: Epoxide hydrolase that catalyzes the final step in the biosynthesis of the proinflammatory mediator leukotriene B4. Has also aminopeptidase activity (By similarity).

Reactions
Leukotriene A4 + Water => 6-trans-Leukotriene B4

Associated metabolites
Leukotriene B4

Pathways
Arachidonic Acid Metabolism (SMP0087220); Leukotriene B4 biosynthesis; Lipid metabolism